RBM47: innate immunity interactions
Curated in InnateDB. Organism: Homo sapiens.

- RNF2 interacts with RBM47 (physical association). anti bait coimmunoprecipitation, epithelial cell, prostate gland, PMID 24457600; affinity chromatography technology, PMID 24457600